MNXR149541: reaction in the MetaNetX namespace

Reaction: Neoabietal = Neoabietic acid
Not balanced or not checked.
Compounds:
- Neoabietal (MNXM5847; chebi:29652), C20H30O, charge 0, SMILES CC(C)=C1C=C2CC[C@@H]3[C@](C)(CCC[C@@]3(C)C=O)[C@H]2CC1
- Neoabietic acid (MNXM741140; chebi:29653), C20H30O2, charge 0, SMILES CC(C)=C1C=C2CC[C@@H]3[C@](C)(CCC[C@@]3(C)C(=O)O)[C@H]2CC1

The same reaction in each source database:
- KEGG R06359: Neoabietal <=> Neoabietic acid
